# (Glc)2 (GlcNAc)2 (Man)9
KEGG glycan G01417

Properties:
* Mass: 2208
* Composition: (Glc)2 (GlcNAc)2 (Man)9
